Organism: Staphylococcus aureus (strain MSSA476)

Sub-pathway: acetyl-CoA from acetate
Step 1 of 2: Acetate kinase, gene ackA (SAS1638), UniProt Q6G8L6, EC 2.7.2.1
  acetate + ATP = acetyl phosphate + ADP [RHEA:11352]
  Cofactors: Mg(2+), Mn(2+)
  Location: Cytoplasm
  Function: Catalyzes the formation of acetyl phosphate from acetate and ATP. Can also catalyze the reverse reaction.
  Evidence for the pathway: by sequence model
Step 2 of 2: Phosphate acetyltransferase, gene pta (SAS0547), UniProt Q6GBP8, EC 2.3.1.8
  acetyl-CoA + phosphate = acetyl phosphate + CoA [RHEA:19521]
  Location: Cytoplasm

Pathway: acetyl-CoA biosynthesis (metabolic intermediate biosynthesis) in Staphylococcus aureus (strain MSSA476).
